Lic-EIIA-phosphate (cpd16189) in ModelSEED biochemistry

Formed in:
- HPr-His15-phosphate + Lic-EIIA <=> HPr + Lic-EIIA-phosphate (rxn11125)
Consumed in:
- Lic-EIIA-phosphate + Lic-EIIBC <=> Lic-EIIA + Lic-EIIBC-phosphate (rxn11126)